Ortholog: myoglobin
KEGG ortholog K21892
Symbol: MB

Diseases:
Sarcoplasmic body myopathy (H02805)

Functional classification:
KEGG Orthology (KO) > Brite Hierarchies > Protein families: signaling and cellular processes > Transporters
Transporters > Other transporters > Pores ion channels

Genes in model organisms:
Homo sapiens (human): MB
Mus musculus (house mouse): Mb
Rattus norvegicus (rat): Mb
Danio rerio (zebrafish): mb

Cross-references:
TC: 1.A.107.1.3

References:
Boulton FE et al. The second variant of human myoglobin; 138(H16) arginine leads to glutamine. Br J Haematol 20:69-74 (1971) PMID:5540041
Shimada H et al. Expression of bovine myoglobin cDNA as a functionally active holoprotein in Saccharomyces cerevisiae. J Biochem 105:417-22 (1989) PMID:2659586
